cGMP-PKG signaling pathway
KEGG reference pathway map04022
Class: Environmental Information Processing > Signal transduction

Cyclic GMP (cGMP) is the intracellular second messenger that mediates the action of nitric oxide (NO) and natriuretic peptides (NPs), regulating a broad array of physiologic processes. The elevated intracellular cGMP level exerts its physiological action through two forms of cGMP-dependent protein kinase (PKG), cGMP-regulated phosphodiesterases (PDE2, PDE3) and cGMP-gated cation channels, among which PKGs might be the primary mediator. PKG1 isoform-specific activation of established substrates leads to reduction of cytosolic calcium concentration and/or decrease in the sensitivity of myofilaments to Ca2+ (Ca2+-desensitization), resulting in smooth muscle relaxation. In cardiac myocyte, PKG directly phosphorylates a member of the transient potential receptor canonical channel family, TRPC6, suppressing this nonselective ion channel's Ca2+ conductance, G-alpha-q agonist-induced NFAT activation, and myocyte hypertrophic responses. PKG also opens mitochondrial ATP-sensitive K+ (mitoKATP) channels and subsequent release of ROS triggers cardioprotection.

## Interactions and regulation
  Key: -> activation, -| inhibition, => induced expression, =| repressed expression, --- binding, -+- dissociation, ..> indirect effect, -/- lost interaction, ... state change.
  AGTR1 group (AGTR1, EDNRA, EDNRB, ADRA1A, ADRA1B, ADRA1D, ADRA2A, ADRA2B, ADRA2C) -> GNAQ/GNA11; GNA12/GNA13
  AGTR1 group -> TRPC6 (indirect effect)
  GNAQ/GNA11 -> PLCB
  PLCB -> D-myo-Inositol 1,4,5-trisphosphate
  D-myo-Inositol 1,4,5-trisphosphate -> ITPR1/ITPR2/ITPR3
  GNA12/GNA13 -> RHOA (indirect effect)
  RHOA -> ROCK1/ROCK2
  ROCK1/ROCK2 -| PPP1C/PPP1R12A (phosphorylation)
  PPP1C/PPP1R12A -| MYL9 (phosphorylation)
  PPP3C/PPP3R -> NFATC1 group (NFATC1, NFATC2, NFATC3, NFATC4) (dephosphorylation)
  NFATC1 group --- MEF2A group (MEF2A, MEF2B, MEF2C, MEF2D); the complex of GATA4 + SRF
  NFATC1 group => MYH6_7; NPPB; TRPC6
  Calcium cation -> CALM
  CALM -> MYLK
  MYLK -> MYL9 (phosphorylation)
  NPPA -> NPR1
  NPR1 -> 3',5'-Cyclic GMP
  3',5'-Cyclic GMP -> PRKG1/PRKG2; CNGA1/CNGB1; PDE2A; GMP
  3',5'-Cyclic GMP -| PDE3A/PDE3B
  PRKG1/PRKG2 -> SLC8A; ATP1A/ATP1B/FXYD2; ATP2B
  PRKG1/PRKG2 -> PRKCE (indirect effect)
  PRKG1/PRKG2 -> KCNMA1 group (KCNMA1, KCNMA3, KCNMB1, KCNMB2, KCNMB3, KCNMB4); RGS2; TFII-I; MRVI1; PLN; CREB1 group (CREB1, ATF2, ATF4, CREB3, CREB5, ATF6B); BAD; VASP; RAF1; PPP1C/PPP1R12A (phosphorylation)
  PRKG1/PRKG2 -| TRPC6; CACNA1C group (CACNA1C, CACNA1D, CACNA1F, CACNA1S); PLCB (phosphorylation)
  RGS2 -| GNAQ/GNA11 (indirect effect)
  KCNMA1 group -| CACNA1C group
  MRVI1 -| ITPR1/ITPR2/ITPR3
  PLN --- ATP2A
  PRKCE -> KCNJ8
  RAF1 -> MAP2K1/MAP2K2 (phosphorylation)
  MAP2K1/MAP2K2 -> ERK (phosphorylation)
  NPPB -> NPR1
  NPPC -> NPR2
  NPR2 -> 3',5'-Cyclic GMP
  ADCY1 group (ADCY1, ADCY2, ADCY3, ADCY4, ADCY5, ADCY6, ADCY7, ADCY8, ADCY9) -> 3',5'-Cyclic AMP
  Hydrogen peroxide -> PRKCE (indirect effect)
  PRKCE -| VDAC1 group (VDAC1, VDAC2, VDAC3, SLC25A4S, PPIF)
  INS -> INSR
  INSR -> IRS1 group (IRS1, IRS2, IRS3, IRS4)
  IRS1 group -> PIK3CG/PIK3R5_6
  PIK3CG/PIK3R5_6 -> AKT
  AKT -> NOS3 (phosphorylation)
  NOS3 -> Nitric oxide
  Nitric oxide -> GUCY1A/GUCY1B
  GUCY1A/GUCY1B -> 3',5'-Cyclic GMP
  KNG -> BDKRB2
  BDKRB2 -> GNAI
  GNAI -> PIK3CG/PIK3R5_6
  Adenosine -> ADORA1/ADORA3
  ADORA1/ADORA3 -> GNAI
  OPRD1 -> GNAI
  ADRB1/ADRB2/ADRB3 -> GNAI
  GNAI -> NOS3

## Orthologs on the map
  myosin-light-chain kinase (MYLK, K00907) [EC 2.7.11.18]: human MYLK4, MYLK, MYLK2, MYLK3
  sodium/potassium-transporting ATPase subunit gamma (FXYD domain-containing ion transport regulator 2) (FXYD2, ATP1G1, K01538): human FXYD2
  sodium/potassium-transporting ATPase subunit alpha (ATP1A, K01539) [EC 7.2.2.13]: human ATP1A1, ATP1A2, ATP1A3, ATP1A4
  sodium/potassium-transporting ATPase subunit beta (ATP1B, CD298, K01540): human ATP1B4, ATP1B1, ATP1B2, ATP1B3
  Bcl-2-antagonist of cell death (BAD, K02158): human BAD
  calmodulin (CALM, K02183): human CALML6, CALML5, CALM1, CALM2, CALM3, CALML3, CALML4; budding yeast CMD1
  transcription initiation factor TFII-I (TFII-I, GTF2I, K03121): human GTF2I, GTF2IRD1
  kininogen (KNG, BK, K03898): human KNG1
  bradykinin receptor B2 (BDKRB2, K03916): human BDKRB2
  adrenergic receptor alpha-1A (ADRA1A, K04135): human ADRA1A
  adrenergic receptor alpha-1B (ADRA1B, K04136): human ADRA1B
  adrenergic receptor alpha-1D (ADRA1D, K04137): human ADRA1D
  adrenergic receptor alpha-2A (ADRA2A, K04138): human ADRA2A
  adrenergic receptor alpha-2B (ADRA2B, K04139): human ADRA2B
  adrenergic receptor alpha-2C (ADRA2C, K04140): human ADRA2C
  adrenergic receptor beta-1 (ADRB1, K04141): human ADRB1
  adrenergic receptor beta-2 (ADRB2, K04142): human ADRB2
  adrenergic receptor beta-3 (ADRB3, K04143): human ADRB3
  angiotensin II receptor type 1 (AGTR1, K04166): human AGTR1
  endothelin receptor type A (EDNRA, K04197): human EDNRA
  endothelin receptor type B (EDNRB, K04198): human EDNRB
  delta-type opioid receptor (OPRD1, K04213): human OPRD1
  adenosine receptor A1 (ADORA1, K04265): human ADORA1
  adenosine receptor A3 (ADORA3, K04268): human ADORA3
  guanine nucleotide-binding protein subunit alpha-12 (GNA12, K04346): human GNA12
  serine/threonine-protein phosphatase 2B catalytic subunit (PPP3C, CNA, K04348) [EC 3.1.3.16]: human PPP3CA, PPP3CB, PPP3CC; budding yeast CNA1, CMP2
  RAF proto-oncogene serine/threonine-protein kinase (RAF1, K04366) [EC 2.7.11.1]: human RAF1
  mitogen-activated protein kinase kinase 1 (MAP2K1, MEK1, K04368) [EC 2.7.12.2]: human MAP2K1
  mitogen-activated protein kinase kinase 2 (MAP2K2, MEK2, K04369) [EC 2.7.12.2]: human MAP2K2
  mitogen-activated protein kinase 1/3 (ERK, MAPK1_3, K04371) [EC 2.7.11.24]: human MAPK1, MAPK3; budding yeast FUS3, KSS1
  cyclic AMP-dependent transcription factor ATF-4 (ATF4, CREB2, K04374): human ATF4
  serum response factor (SRF, K04378): human SRF
  nuclear factor of activated T-cells, cytoplasmic 1 (NFATC1, NFAT2, K04446): human NFAT5, NFATC1, NFATC2, NFATC3, NFATC4
  cyclic AMP-dependent transcription factor ATF-2 (ATF2, CREBP1, K04450): human ATF2
  MADS-box transcription enhancer factor 2C (MEF2C, K04454): human MEF2C
  RAC serine/threonine-protein kinase (AKT, K04456) [EC 2.7.11.1]: human AKT3, AKT1, AKT2
  Ras homolog gene family, member A (RHOA, K04513): human RHOA; budding yeast RHO1
  Rho-associated protein kinase 1 (ROCK1, K04514) [EC 2.7.11.39]: human ROCK1, ROCK2
  insulin (INS, K04526): human INS
  insulin receptor (INSR, CD220, K04527) [EC 2.7.10.1]: human INSR
  guanine nucleotide-binding protein G(i) subunit alpha (GNAI, K04630): human GNAI1, GNAI2, GNAI3; budding yeast GPA2
  guanine nucleotide-binding protein G(q) subunit alpha (GNAQ, K04634): human GNAQ
  guanine nucleotide-binding protein subunit alpha-11 (GNA11, K04635): human GNA11
  guanine nucleotide-binding protein subunit alpha-13 (GNA13, K04639): human GNA13
  voltage-dependent calcium channel L type alpha-1C (CACNA1C, CAV1.2, K04850): human CACNA1C
  voltage-dependent calcium channel L type alpha-1D (CACNA1D, CAV1.3, K04851): human CACNA1D
  voltage-dependent calcium channel L type alpha-1F (CACNA1F, CAV1.4, K04853): human CACNA1F
  voltage-dependent calcium channel L type alpha-1S (CACNA1S, CAV1.1, K04857): human CACNA1S
  potassium large conductance calcium-activated channel subfamily M alpha member 1 (KCNMA1, KCA1.1, K04936): human KCNMA1
  potassium large conductance calcium-activated channel subfamily M beta member 1 (KCNMB1, K04937): human KCNMB1
  potassium large conductance calcium-activated channel subfamily M beta member 2 (KCNMB2, K04938): human KCNMB2
  potassium large conductance calcium-activated channel subfamily M beta member 3 (KCNMB3, K04939): human KCNMB3
  potassium large conductance calcium-activated channel subfamily M beta member 4 (KCNMB4, K04941): human KCNMB4
  cyclic nucleotide gated channel alpha 1 (CNGA1, K04948): human CNGA1
  cyclic nucleotide gated channel beta 1 (CNGB1, K04952): human CNGB1
  inositol 1,4,5-triphosphate receptor type 1 (ITPR1, K04958): human ITPR1
  inositol 1,4,5-triphosphate receptor type 2 (ITPR2, K04959): human ITPR2
  inositol 1,4,5-triphosphate receptor type 3 (ITPR3, K04960): human ITPR3
  transient receptor potential cation channel subfamily C member 6 (TRPC6, K04969): human TRPC6
  potassium inwardly-rectifying channel subfamily J member 8 (KCNJ8, KIR6.1, K05001): human KCNJ8
  potassium large conductance calcium-activated channel subfamily M alpha member 3 (KCNMA3, KCNU1, K05274): human KCNU1
  solute carrier family 8 (sodium/calcium exchanger) (SLC8A, NCX, K05849): human SLC8A2, SLC8A1, SLC8A3
  P-type Ca2+ transporter type 2B (ATP2B, K05850) [EC 7.2.2.10]: human ATP2B1, ATP2B2, ATP2B3, ATP2B4
  phospholamban (PLN, K05852): human PLN
  P-type Ca2+ transporter type 2A (ATP2A, K05853) [EC 7.2.2.10]: human ATP2A1, ATP2A2, ATP2A3
  phosphatidylinositol phospholipase C, beta (PLCB, K05858) [EC 3.1.4.11]: human PLCB1, PLCB2, PLCB3, PLCB4
  voltage-dependent anion channel protein 1 (VDAC1, K05862): human VDAC1
  solute carrier family 25 (mitochondrial adenine nucleotide translocator), member 4/5/6/31 (SLC25A4S, ANT, K05863): human SLC25A4, SLC25A5, SLC25A6, SLC25A31; budding yeast PET9, AAC3, AAC1
  cyclic AMP-responsive element-binding protein 1 (CREB1, K05870): human CREB1
  serine/threonine-protein phosphatase 2B regulatory subunit (PPP3R, CNB, K06268): human CHP1, PPP3R1, PPP3R2, CHP2; budding yeast CNB1
  serine/threonine-protein phosphatase PP1 catalytic subunit (PPP1C, K06269) [EC 3.1.3.16]: human PPP1CA, PPP1CB, PPP1CC; budding yeast PPZ2, GLC7, PPZ1, PPQ1
  protein phosphatase 1 regulatory subunit 12A (PPP1R12A, MYPT1, K06270): human PPP1R12A
  vasodilator-stimulated phosphoprotein (VASP, K06274): human VASP
  insulin receptor substrate 2 (IRS2, K07187): human IRS2
  cGMP-dependent protein kinase 1 (PRKG1, K07376) [EC 2.7.11.12]: human PRKG1, PRKG2
  adenylate cyclase 1 (ADCY1, K08041) [EC 4.6.1.1]: human ADCY1
  adenylate cyclase 2 (ADCY2, K08042) [EC 4.6.1.1]: human ADCY2
  adenylate cyclase 3 (ADCY3, K08043) [EC 4.6.1.1]: human ADCY3
  adenylate cyclase 4 (ADCY4, K08044) [EC 4.6.1.1]: human ADCY4
  adenylate cyclase 5 (ADCY5, K08045) [EC 4.6.1.1]: human ADCY5
  adenylate cyclase 6 (ADCY6, K08046) [EC 4.6.1.1]: human ADCY6
  adenylate cyclase 7 (ADCY7, K08047) [EC 4.6.1.1]: human ADCY7
  adenylate cyclase 8 (ADCY8, K08048) [EC 4.6.1.1]: human ADCY8
  adenylate cyclase 9 (ADCY9, K08049) [EC 4.6.1.1]: human ADCY9
  cyclic AMP-responsive element-binding protein 5 (CREB5, CREBPA, K09047): human CREB5
  cyclic AMP-responsive element-binding protein 3 (CREB3, K09048): human CREB3, CREB3L4, CREB3L2, CREB3L3, CREB3L1
  cyclic AMP-dependent transcription factor ATF-6 beta (ATF6B, CREBL1, K09049): human ATF6B
  GATA-binding protein 4 (GATA4, K09183): human GATA4
  MADS-box transcription enhancer factor 2A (MEF2A, K09260): human MEF2A
  MADS-box transcription enhancer factor 2B (MEF2B, K09261): human MEF2B, BORCS8-MEF2B
  MADS-box transcription enhancer factor 2D (MEF2D, K09262): human MEF2D
  peptidyl-prolyl isomerase F (cyclophilin D) (PPIF, K09565) [EC 5.2.1.8]: human PPIF
  guanylate cyclase soluble subunit alpha (GUCY1A, K12318) [EC 4.6.1.2]: human GUCY1A2, GUCY1A1
  guanylate cyclase soluble subunit beta (GUCY1B, K12319) [EC 4.6.1.2]: human GUCY1B1
  atrial natriuretic peptide receptor 1 (NPR1, ANPRA, K12323) [EC 4.6.1.2]: human NPR1
  atrial natriuretic peptide receptor 2 (NPR2, ANPRB, K12324) [EC 4.6.1.2]: human NPR2
  natriuretic peptide A (NPPA, K12334): human NPPA
  natriuretic peptide B (NPPB, K12335): human NPPB
  natriuretic peptide C (NPPC, K12336): human NPPC
  inositol 1,4,5-triphosphate receptor-associated 1 (MRVI1, IRAG1, K12337): human IRAG1
  myosin regulatory light chain 9 (MYL9, K12755): human MYL9
  nitric-oxide synthase, endothelial (NOS3, K13242) [EC 1.14.13.39]: human NOS3
  cGMP-inhibited 3',5'-cyclic phosphodiesterase B (PDE3B, K13296) [EC 3.1.4.17]: human PDE3A, PDE3B
  cGMP-specific 3',5'-cyclic phosphodiesterase (PDE5, K13762) [EC 3.1.4.35]: human PDE5A
  voltage-dependent anion channel protein 2 (VDAC2, K15040): human VDAC2; budding yeast POR2, POR1
  voltage-dependent anion channel protein 3 (VDAC3, K15041): human VDAC3
  insulin receptor substrate 1 (IRS1, K16172): human IRS1
  nuclear factor of activated T-cells, cytoplasmic 2 (NFATC2, NFAT1, K17332): human NFATC2
  nuclear factor of activated T-cells, cytoplasmic 3 (NFATC3, NFAT4, K17333): human NFATC3
  nuclear factor of activated T-cells, cytoplasmic 4 (NFATC4, NFAT3, K17334): human NFATC4
  Rho-associated protein kinase 2 (ROCK2, K17388) [EC 2.7.11.39]: human ROCK2
  insulin receptor substrate 3 (IRS3, K17445)
  insulin receptor substrate 4 (IRS4, K17446): human IRS4
  myosin heavy chain 6/7 (MYH6_7, K17751): human MYH6, MYH7
  novel protein kinase C epsilon type (PRKCE, K18050) [EC 2.7.11.13]: human PRKCE
  regulator of G-protein signaling 2 (RGS2, K18154): human RGS2
  cGMP-dependent 3',5'-cyclic phosphodiesterase (PDE2A, K18283) [EC 3.1.4.17]: human PDE2A
  cGMP-inhibited 3',5'-cyclic phosphodiesterase A (PDE3A, K19021) [EC 3.1.4.17]: human PDE3A
  cGMP-dependent protein kinase 2 (PRKG2, K19477) [EC 2.7.11.12]: human PRKG2
  phosphatidylinositol-4,5-bisphosphate 3-kinase catalytic subunit gamma (PIK3CG, K21289) [EC 2.7.1.153]: human PIK3CG
  phosphoinositide-3-kinase regulatory subunit 5/6 (PIK3R5_6, K21290): human PIK3R6, PIK3R5

## Compounds
  AMP (C00020)
  Hydrogen peroxide (C00027)
  Calcium cation (C00076)
  GMP (C00144)
  Adenosine (C00212)
  Potassium cation (C00238)
  Nitric oxide (C00533)
  3',5'-Cyclic AMP (C00575)
  3',5'-Cyclic GMP (C00942)
  D-myo-Inositol 1,4,5-trisphosphate (C01245)

## Related pathways
  MAPK signaling pathway (map04010)
  Calcium signaling pathway (map04020)
  PI3K-Akt signaling pathway (map04151)
  Apoptosis (map04210)
  Vascular smooth muscle contraction (map04270)
  Phototransduction (map04744)

## Cross-references
  GO: 0070305

## References
  Francis SH et al. cGMP-dependent protein kinases and cGMP phosphodiesterases in nitric oxide and cGMP action. Pharmacol Rev 62:525-63 (2010) doi:10.1124/pr.110.002907
  Feil R and Kemp-Harper B. cGMP signalling: from bench to bedside. Conference on cGMP generators, effectors and therapeutic implications. EMBO Rep 7:149-53 (2006) doi:10.1038/sj.embor.7400627
  Takimoto E. Cyclic GMP-dependent signaling in cardiac myocytes. Circ J 76:1819-25 (2012) doi:10.1253/circj.CJ-12-0664
  Hofmann F et al. Function of cGMP-dependent protein kinases as revealed by gene deletion. Physiol Rev 86:1-23 (2006) doi:10.1152/physrev.00015.2005
  Kuebler WM. The Janus-faced regulation of endothelial permeability by cyclic GMP. Am J Physiol Lung Cell Mol Physiol 301:L157-60 (2011) doi:10.1152/ajplung.00192.2011
  Schlossmann J and Desch M. IRAG and novel PKG targeting in the cardiovascular system. Am J Physiol Heart Circ Physiol 301:H672-82 (2011) doi:10.1152/ajpheart.00198.2011
  Murthy KS. Signaling for contraction and relaxation in smooth muscle of the gut. Annu Rev Physiol 68:345-74 (2006) doi:10.1146/annurev.physiol.68.040504.094707
  Sanders KM et al. Regulation of gastrointestinal motility--insights from smooth muscle biology. Nat Rev Gastroenterol Hepatol 9:633-45 (2012) doi:10.1038/nrgastro.2012.168
  Gao Y. The multiple actions of NO. Pflugers Arch 459:829-39 (2010) doi:10.1007/s00424-009-0773-9
  Wang X and Robinson PJ. Cyclic GMP-dependent protein kinase and cellular signaling in the nervous system. J Neurochem 68:443-56 (1997) PMID:9003029
  Tsai EJ and Kass DA. Cyclic GMP signaling in cardiovascular pathophysiology and therapeutics. Pharmacol Ther 122:216-38 (2009) doi:10.1016/j.pharmthera.2009.02.009
  Villanueva C and Giulivi C. Subcellular and cellular locations of nitric oxide synthase isoforms as determinants of health and disease. Free Radic Biol Med 49:307-16 (2010) doi:10.1016/j.freeradbiomed.2010.04.004
  Schlossmann J and Hofmann F. cGMP-dependent protein kinases in drug discovery. Drug Discov Today 10:627-34 (2005) doi:10.1016/S1359-6446(05)03406-9
  Kass DA et al. Phosphodiesterase type 5: expanding roles in cardiovascular regulation. Circ Res 101:1084-95 (2007) doi:10.1161/CIRCRESAHA.107.162511
  Uckert S et al. Update on phosphodiesterase (PDE) isoenzymes as pharmacologic targets in urology: present and future. Eur Urol 50:1194-207; discussion 1207 (2006) doi:10.1016/j.eururo.2006.05.025
  Yan C et al. Functional interplay between angiotensin II and nitric oxide: cyclic GMP as a key mediator. Arterioscler Thromb Vasc Biol 23:26-36 (2003) doi:10.1161/01.ATV.0000046231.17365.9D
  McKinsey TA and Kass DA. Small-molecule therapies for cardiac hypertrophy: moving beneath the cell surface. Nat Rev Drug Discov 6:617-35 (2007) doi:10.1038/nrd2193
  Koitabashi N et al. Cyclic GMP/PKG-dependent inhibition of TRPC6 channel activity and expression negatively regulates cardiomyocyte NFAT activation Novel mechanism of cardiac stress modulation by PDE5 inhibition. J Mol Cell Cardiol 48:713-24 (2010) doi:10.1016/j.yjmcc.2009.11.015
  Costa AD et al. cGMP signalling in pre- and post-conditioning: the role of mitochondria. Cardiovasc Res 77:344-52 (2008) doi:10.1093/cvr/cvm050
  Boengler K et al. Loss of cardioprotection with ageing. Cardiovasc Res 83:247-61 (2009) doi:10.1093/cvr/cvp033
  Gao Y et al. Preservation of cGMP-induced relaxation of pulmonary veins of fetal lambs exposed to chronic high altitude hypoxia: role of PKG and Rho kinase. Am J Physiol Lung Cell Mol Physiol 295:L889-96 (2008) doi:10.1152/ajplung.00463.2007
  Li Z et al. A mitogen-activated protein kinase-dependent signaling pathway in the activation of platelet integrin alpha IIbbeta3. J Biol Chem 276:42226-32 (2001) doi:10.1074/jbc.M106129200
  Xie J et al. Cardioprotection by Klotho through downregulation of TRPC6 channels in the mouse heart. Nat Commun 3:1238 (2012) doi:10.1038/ncomms2240
  PubMed ids linked to this entry: 11522789, 12524221, 15894227, 16371594, 16439998, 16460276, 16815627, 17643091, 18006449, 18040025, 18757523, 19176601, 19306895, 19961855, 20024580, 20388537, 20716671, 21666108, 21685243, 22785374, 22965426, 23212367, 9003029
